NADH repair (prokaryotes)

Organisms with evidence: Homo sapiens, Escherichia coli str. K-12 substr. MG1655, Saccharomyces cerevisiae
Source: MetaCyc

Identifier: PWY-6938-1
Pathway class: Generation of Precursor Metabolites and Energy
Expected taxonomic range: Archaea; Bacteria
Key reactions: (S)-NADHX dehydratase

Reaction steps:
1. NADH + H2O => (R)-NADHX (RXN-12754; spontaneous)
   enzyme: NADH hydratase [Homo sapiens], encoded by GAPDH (CDABP0047); located in cytoplasm
2. (R)-NADHX => (S)-NADHX (EC 5.1.99.6; RXN-12752)
   enzyme: NADHX epimerase [Escherichia coli], encoded by nnr (b4167)
   enzyme: NADHX epimerase, gene not recorded
   enzyme: NADHX epimerase [Homo sapiens], encoded by APOA1BP (Q8NCW5); activated by ammonium (allosteric), K+
   enzyme: NADHX epimerase [Saccharomyces cerevisiae], encoded by YNL200C
3. NADH + H2O => (S)-NADHX (RXN-12753; spontaneous)
   enzyme: NADH hydratase [Homo sapiens], encoded by GAPDH (CDABP0047); located in cytoplasm
4. (S)-NADHX + ADP => H+ + NADH + AMP + phosphate (EC 4.2.1.136; RXN0-6727)
   enzyme: (S)-NADHX dehydratase [Escherichia coli], encoded by nnr (b4167)
   follows step 2

Genes (4): GAPDH, nnr, APOA1BP, YNL200C
